phenylmercury acetate degradation (MetaCyc pathway; reactions matched in BKMS-react)

- mercury(II) reductase (EC 1.16.1.1): Hg + NADP+ + H+ = Hg2+ + NADPH
   note: natural substrates
   ids: KEGG R02807; MetaCyc MERCURY-II-REDUCTASE-RXN; BRENDA BR40379
- alkylmercury lyase (EC 4.99.1.2): phenyl mercuric acetate + H+ = benzene + Hg2+ + acetate
   note: natural substrates
   ids: MetaCyc R581-RXN; BRENDA BS382547
Gene names in square brackets are Swiss-Prot proteins with that EC number.